A glycan

Properties:
Mass: 2006.8
Composition: (Gal)3 (GlcNAc)5 (Man)3

This glycan is (Gal)3 (GlcNAc)5 (Man)3.
KEGG glycan G04303

Cross-references:
CCSD
GlyTouCan: G89364NG
JCGGDB: JCGG-STR010852
